1 reaction in ModelSEED biochemistry, ordered through shared intermediates.

1. rxn44537 | unnamed reaction | Chavicol + beta-D-apiofuranosyl-(1->6)-D-glucose => H2O + Furcatin | dG'0 -13.9 +/- 0.4 kcal/mol (eQuilibrator)

These steps belong to the MetaCyc pathway furcatin degradation.
Classes: Phenylpropanoid Derivative Degradation; Phenolic Compound Degradation; Secondary Metabolite Degradation; Aromatic Compound Degradation; Degradation/Utilization/Assimilation